Organism: Chlamydia abortus (strain DSM 27085 / S26/3) (Chlamydophila abortus)

Sub-pathway: 3-deoxy-D-manno-octulosonate from D-ribulose 5-phosphate
Step 2 of 3: 2-dehydro-3-deoxyphosphooctonate aldolase, gene kdsA (CAB021), UniProt Q5L789, EC 2.5.1.55
  D-arabinose 5-phosphate + phosphoenolpyruvate + H2O = 3-deoxy-alpha-D-manno-2-octulosonate-8-phosphate + phosphate [RHEA:14053]
  Location: Cytoplasm
  Evidence for the pathway: by sequence model

Pathway: 3-deoxy-D-manno-octulosonate biosynthesis (carbohydrate biosynthesis) in Chlamydia abortus (strain DSM 27085 / S26/3) (Chlamydophila abortus).
